L-tryptophan biosynthesis in Bacillus anthracis

Class: Amino-acid biosynthesis

Sub-pathway: L-tryptophan from chorismate
Step 2 of 5: Anthranilate phosphoribosyltransferase, gene trpD (BA_1250), UniProt Q81TM1, EC 2.4.2.18
  N-(5-phospho-beta-D-ribosyl)anthranilate + diphosphate = 5-phospho-alpha-D-ribose 1-diphosphate + anthranilate [RHEA:11768]
  Cofactors: Mg(2+)
  Evidence for the pathway: by sequence model
Step 3 of 5: N-(5'-phosphoribosyl)anthranilate isomerase, gene trpF (BA_1252), UniProt Q81TL9, EC 5.3.1.24
  N-(5-phospho-beta-D-ribosyl)anthranilate = 1-(2-carboxyphenylamino)-1-deoxy-D-ribulose 5-phosphate [RHEA:21540]
  Evidence for the pathway: by sequence model
Step 4 of 5: Indole-3-glycerol phosphate synthase, gene trpC (BA_1251), UniProt Q81TM0, EC 4.1.1.48
  1-(2-carboxyphenylamino)-1-deoxy-D-ribulose 5-phosphate + H(+) = (1S,2R)-1-C-(indol-3-yl)glycerol 3-phosphate + CO2 + H2O [RHEA:23476]
  Evidence for the pathway: by sequence model
Step 5 of 5: Tryptophan synthase alpha chain, gene trpA (BA_1254), UniProt Q81TL7, EC 4.2.1.20
  (1S,2R)-1-C-(indol-3-yl)glycerol 3-phosphate + L-serine = D-glyceraldehyde 3-phosphate + L-tryptophan + H2O [RHEA:10532]
  Function: The alpha subunit is responsible for the aldol cleavage of indoleglycerol phosphate to indole and glyceraldehyde 3-phosphate.
  Evidence for the pathway: by sequence model
Step 5 of 5: Tryptophan synthase beta chain, gene trpB (BA_1253), UniProt Q81TL8, EC 4.2.1.20
  (1S,2R)-1-C-(indol-3-yl)glycerol 3-phosphate + L-serine = D-glyceraldehyde 3-phosphate + L-tryptophan + H2O [RHEA:10532]
  Cofactors: pyridoxal 5'-phosphate
  Evidence for the pathway: by sequence model
